The TNF-mediated signaling activates necroptosis (Human).
GO-CAM causal activity model. Organism: Homo sapiens.
Gene products: CASP3, CASP8, CFLAR, CYLD, FADD, MLKL, RIPK1, RIPK3, SIGLEC12, TMPRSS4, TNF, TNFRSF1A, TRADD

Activities in causal order:
1. cytokine activity, enabled by TNF [direct assay: PMID 16284179]
   input: TNFRSF1A [PMID 16284179]
   occurs in: extracellular region [PMID 6392892]
   part of: tumor necrosis factor-mediated signaling pathway [PMID 16284179]
   directly positively regulates (+) step 2 (TNFRSF1A tumor necrosis factor receptor activity) [direct assay: PMID 16284179]

2. tumor necrosis factor receptor activity, enabled by TNFRSF1A [direct assay: PMID 41922760]
   occurs in: plasma membrane [PMID 31937565]
   part of: tumor necrosis factor-mediated signaling pathway [PMID 41922760]
   directly positively regulates (+) step 3 (TRADD signaling adaptor activity) [direct assay: PMID 41922760]

3. signaling adaptor activity, enabled by TRADD (part of tumor necrosis factor receptor superfamily complex) [direct assay: PMID 41922760]
   input: TNFRSF1A [PMID 41922760]; RIPK1 [PMID 41922760]
   occurs in: cytoplasmic side of plasma membrane [PMID 7758105]
   part of: tumor necrosis factor-mediated signaling pathway [PMID 41922760]
   directly positively regulates (+) step 5 (RIPK1 signaling adaptor activity) [direct assay: PMID 41922760]

4. cysteine-type deubiquitinase activity, enabled by CYLD [mutant phenotype: PMID 18485876]
   input: RIPK1 [PMID 18485876]
   part of: positive regulation of extrinsic apoptotic signaling pathway via death domain receptors [PMID 18485876]
   directly positively regulates (+) step 5 (RIPK1 signaling adaptor activity) [mutant phenotype: PMID 18485876]

5. signaling adaptor activity, enabled by RIPK1 (part of tumor necrosis factor receptor superfamily complex) [direct assay: PMID 41922760]
   input: FADD [PMID 8612133]; TRADD [PMID 8612133]
   part of: positive regulation of apoptotic process [PMID 8612133]
   directly positively regulates (+) step 6 (FADD protein-macromolecule adaptor activity) [direct assay: PMID 41922760]

6. protein-macromolecule adaptor activity, enabled by FADD [direct assay: PMID 16762833]
   input: CASP8 [PMID 16762833]
   occurs in: cytoplasm [PMID 22510408]
   part of: extrinsic apoptotic signaling pathway via death domain receptors [PMID 9184224]
   directly positively regulates (+) step 13 (CASP8 cysteine-type endopeptidase activity) [direct assay: PMID 16762833]; step 8 (CASP8 cysteine-type endopeptidase activity) [direct assay: PMID 16762833]

7. cysteine-type endopeptidase inhibitor activity, enabled by CFLAR [direct assay: PMID 21737330]
   input: CASP8 [PMID 21737330]
   part of: positive regulation of necroptotic process [PMID 21737330]
   directly negatively regulates (-) step 8 (CASP8 cysteine-type endopeptidase activity) [direct assay: PMID 21737330]

8. cysteine-type endopeptidase activity, enabled by CASP8 [direct assay: PMID 21235526]
   input: RIPK1 [PMID 21235526]
   occurs in: cytoplasm [PMID 17167422]
   part of: negative regulation of ripoptosome assembly involved in necroptotic process (part of negative regulation of necroptotic process) [PMID 9184224]
   directly negatively regulates (-) step 9 (RIPK1 protein serine/threonine kinase activity) [direct assay: PMID 21235526]

9. protein serine/threonine kinase activity, enabled by RIPK1 [direct assay: PMID 22817896]
   input: RIPK3 [PMID 22817896]
   occurs in: cytoplasm [GO_REF:0000024]
   part of: necroptotic signaling pathway [PMID 22817896]
   directly positively regulates (+) step 10 (RIPK3 protein serine/threonine kinase activity) [direct assay: PMID 22817896]

10. protein serine/threonine kinase activity, enabled by RIPK3 [direct assay: PMID 37884510]
   input: MLKL [PMID 37884510]
   occurs in: cytosol [PMID 22265413]
   part of: necroptotic signaling pathway [PMID 37884510]
   directly positively regulates (+) step 11 (MLKL wide pore channel activity) [direct assay: PMID 37884510]

11. wide pore channel activity, enabled by MLKL [direct assay: PMID 24703947]
   occurs in: plasma membrane [PMID 24703947]
   part of: execution phase of necroptosis [PMID 24703947]
   is causally upstream of, positive effect (+) step 16 (SIGLEC12 membrane destabilizing activity) [direct assay: PMID 41225007]

12. cysteine-type endopeptidase inhibitor activity, enabled by CFLAR [direct assay: PMID 21737330]
   input: CASP8 [PMID 21737330]
   part of: negative regulation of extrinsic apoptotic signaling pathway via death domain receptors [PMID 21737330]
   directly negatively regulates (-) step 13 (CASP8 cysteine-type endopeptidase activity) [direct assay: PMID 21737330]

13. cysteine-type endopeptidase activity, enabled by CASP8 [direct assay: PMID 16920334]
   input: CASP3 [PMID 33852854]
   occurs in: cytoplasm [PMID 17167422]
   part of: protein maturation (part of extrinsic apoptotic signaling pathway via death domain receptors) [PMID 33852854]
   directly positively regulates (+) step 14 (CASP3 cysteine-type endopeptidase activity) [direct assay: PMID 16920334]

14. cysteine-type endopeptidase activity, enabled by CASP3 [direct assay: PMID 33852854, PMID 35594856]
   occurs in: cytosol [PMID 17167422]
   part of: execution phase of apoptosis [PMID 33725486, PMID 8689682]

15. serine-type endopeptidase activity, enabled by TMPRSS4 [direct assay: PMID 41225007]
   input: SIGLEC12 [PMID 41225007]
   part of: protein maturation (part of positive regulation of necroptotic process) [PMID 41225007]
   directly positively regulates (+) step 16 (SIGLEC12 membrane destabilizing activity) [direct assay: PMID 41225007]

16. membrane destabilizing activity, enabled by SIGLEC12 [direct assay: PMID 41225007]
   occurs in: plasma membrane [PMID 41225007]
   part of: execution phase of necroptosis [PMID 41225007]